# RAPGEF2
Type: protein
Organism: Homo sapiens
Identifier: Q9Y4G8
Protein name: Rap guanine nucleotide exchange factor 2

Curated causal relations that act on it:
- CDK5 (Cyclin-dependent kinase 5) up-regulates the activity of RAPGEF2 by phosphorylation at Ser1124 (PPTSPQSsPRKGYTL).
  Evidence (PMID 25189171; Homo sapiens): Our results demonstrate that the Cdk5-dependent activation of RapGEF2, spatial activation of Rap1 signalling and Rap1-facilitated surface localization of N-cadherin in the upper intermediate zone control neuronal migration and ultimately the architecture of the mammalian cerebral cortex. This demonstrates that Cdk5 phosphorylates RapGEF2 at Ser1124 in vitro .
- PLK2 (Serine/threonine-protein kinase PLK2) up-regulates the activity of RAPGEF2 by phosphorylation.
  Evidence (PMID 21382555; Homo sapiens): Here, we report that Plk2 phosphorylates a quartet of Ras and Rap regulators : SynGAP, PDZGEF1, RasGRF1 and SPAR, resulting in powerful bidirectional control over Rap and Ras activity. Thus, Plk2 was sufficient to promote the activities of both SynGAP and PDZGEF1 in mammalian cells.
- PRKCQ (Protein kinase C theta type) up-regulates RAPGEF2 by phosphorylation at Ser960 (KKRVRRSsFLNAKKL).
  Evidence (PMID 18796635; Homo sapiens, T-lymphocyte): After t-cell activation, the direct phosphorylation of rapgef2 at ser960 by pkc- theta regulates rap1 activation as well as lfa-1 adhesiveness to icam-1. Pkc- theta and its effector rapgef2 are critical factors in tcr signaling to rap1
- CSNK1A1 (Casein kinase I isoform alpha) destabilizes RAPGEF2 by phosphorylation at Ser1248 (AADSGRGsWTSCSSG), Ser1244 (ASLDAADsGRGSWTS).
  Evidence (PMID 24290981; Homo sapiens, HEK-293T cell): Here, we report that in response to factors that promote cell motility, the Rap guanine exchange factor RAPGEF2 is rapidly phosphorylated by I-kappa-B-kinase-β and casein kinase-1α and consequently degraded by the proteasome via the SCF(βTrCP) ubiquitin ligase.
- IKBKB (Inhibitor of nuclear factor kappa-B kinase subunit beta) destabilizes RAPGEF2 by phosphorylation.
  Evidence (PMID 24290981; Homo sapiens): Taken together, these results indicate that IKKβ-dependent phosphorylation of RAPGEF2 is required for RAPGEF2 degradation induced by HGF and mediated by βTrCP.
- NEDD4 (E3 ubiquitin-protein ligase NEDD4) down-regulates the quantity of RAPGEF2 by ubiquitination.
  Evidence (PMID 24340059; Homo sapiens): In line with the previous result (XREF_FIG), overexpression of NEDD4-1 reduced the level of CNrasGEF significantly (XREF_FIG). NEDD4-1 ubiquitinates CNrasGEF in glioma cells.
- SCF-betaTRCP (complex: SKP1, CUL1, BTRC) destabilizes RAPGEF2 by ubiquitination.
  Evidence (PMID 24290981; Homo sapiens, HEK-293T cell): Here, we report that in response to factors that promote cell motility, the Rap guanine exchange factor RAPGEF2 is rapidly phosphorylated by I-kappa-B-kinase-β and casein kinase-1α and consequently degraded by the proteasome via the SCF(βTrCP) ubiquitin ligase.